SynGO synapse annotation of Cpne6
GO-CAM causal activity model. Organism: Mus musculus.
Rationale: Rac1 is part of the Rac1-PAK-LIMK1-Cofilin signalling pathway that is crucial for actin reorganisation in the postsynapse. To test whether CPNE6 regulates this pathway, co-expression experiments were carried out. Figure 5a and b: CPNE6 coimmunoprecipitates with RAC1 derived from Cos7 and hippocampal neuron lysates. Figure 5e: Co-expression of CPNE6 resulted in a strong increase in the total amount of active Rac1-GTP Figure S8c: CPNE6 recruits RAC1-PAK complex to the plasma membrane and activates Rac1 in cos7 cells. Figure S9a: Cofilin was not significantly increased in spines of Cpne6 KO neurons on cLTP indicating defective Rac1-PAK-LIMK1-Cofilin signalling. Figure S9b: Phosphorylation of Cofilin was reduced in CPNE6 hippocampal cultures compared to WT. Figure 6d: Extracellular field potential recordings of hippocampal slices show a reduction in fEPSP slope compared to WT. This effect was neutralised with the addition of jasplakinolide (a toxin that stabilised newly formed actin filaments) further solidifying the role of cpne6 in the stabilisation of subsynaptic actin cytoskeleton. The 'regulates' box was ticked because CPNE6 was shown to phosphorylate Cofilin (Figure S9b) and regulate the Rac1-PAK-LIMK1-Cofilin signalling pathway required for actin organisation.. Experimental description: Cpne6 KO mice were generated by homologous recombination (illustrated in Supplementary Fig. 1a), using a cassette in which the entire protein-coding region of Cpne6 (exon 2-16) was replaced by nls-LacZ. Gene targeting was carried out in embryonic stem cells (75% C57BL/6, 25% 129 Sv). The targeting vector contained 5 kb of 5'-arm (Cpne6 promoter, exon 1, intron 1 and a small part of exon 2) followed by nls-LacZ-SV40 polyA signal-LoxP-PGKneo-LoxP and 3 kb of 3'-arm (Cpne6 exon 16, intron 16, exon 17 and 3'-downstream sequence) followed by MC1-HSV-TK (for negative selection). Chimeric mice were obtained by microinjection of correctly targeted embryonic stem cell clones into C57BL/6 blastocysts. The LoxP-flanked neo-cassette was removed by intercrossing mice with Hprt-are (Cre-deleter) mice. Genotypes were identified by PCR flanking the 5'-end with following specific primers: Gt5F (5'-TGC AGC ACT GGC TCA TAG AC-3'), Gt5R (5'-GGA AAG TCC TTG GGG TCT TC-3') and Gt5wtR (5'-GCA CCC ATC CCA TCT CTG-3') or at the 3'-end: Gt3R (5'-ATC TGA GGC ATG ACG GGT AG-3'), Gt3wtF (5'-CTA TGA CTC CCA GCC CTA GC-3') and Gt3F (5'-CAC TGC ATT CTA GTT GTG GTT TG-3').
Gene products: Cpne6

Annotated activities:
1. activity of Cpne6 [PMID 27194588]
   part of: postsynaptic actin cytoskeleton organization (occurs in hippocampal formation) [PMID 27194588]